Candidate Homo sapiens genes, from OCR of the figure and alias matching: MTTP, MIP, APOB

Caption: Mechanism of action of lomitapide and mipomersen. Lomitapide blocks the synthesis of lipoproteins containing apolipoprotein B (ApoB) by inhibiting the triglyceride microsomal transfer protein (MTP), the protein responsible for the transfer of triglycerides (TGs), phospholipids, and cholesterol esters to the ApoB in the endoplasmic reticulum; mipomersen is an antisense oligonucleotide that reduces the hepatic secretion of VLDL by binding messenger RNA encoding ApoB and preventing its transcription. Reproduced from Ahn and Choi.
Paper: ANMCO/ISS/AMD/ANCE/ARCA/FADOI/GICR-IACPR/SICI-GISE/SIBioC/SIC/SICOA/SID/SIF/SIMEU/SIMG/SIMI/SISA Joint Consensus Document on cholesterol and cardiovascular risk: diagnostic–therapeutic pathway in Italy. Michele Massimo Gulizia, et al. Eur Heart J Suppl. 2017 May;19(Suppl D):D3-D54. PMC5526476, F10
Pathway figure: Mechanism of action of lomitapide and mipomersen
